Organism: Homo sapiens
Source: HGNC, mainclass

Members (5):
- RHAG, RHBG, RHCE, RHCG, RHD

Category: Solute carrier family 42